Errfi1 mouse PMID:24550287
Organism: Mus musculus
Type: Gene Ontology causal activity model
Gene products: Errfi1

Activities:
1. activity of Errfi1 [PMID 24550287]
   occurs in: cartilage [PMID 24550287]
   is causally upstream of or within chondrocyte proliferation [PMID 24550287]

2. activity of Errfi1 [PMID 24550287]
   occurs in: cartilage [PMID 24550287]
   is causally upstream of or within limb joint morphogenesis [PMID 24550287]

3. activity of Errfi1 [PMID 24550287]
   occurs in: cartilage [PMID 24550287]
   is causally upstream of or within epidermal growth factor receptor signaling pathway [PMID 24550287]

4. activity of Errfi1 [PMID 24550287]
   is causally upstream of or within cartilage development [PMID 24550287]